Organisms with evidence: Glycine max, Populus trichocarpa
Source: PlantCyc 17.0

Reaction steps (part 2 of 2):
8. 2-phospho-D-glycerate <=> 3-phospho-D-glycerate (EC 5.4.2.12)
   enzyme: phosphoglycerate mutase [Zea mays], encoded by PGAM-i; evidence: PMID 2480892. Note: The phosphoglycerate mutase isolated from maize was shown to catalyze the interconversion of glycerate-3-phosphate and glycerate-2-phosphate in a 2,3-biphosphoglycerate-independent fashion. Unlike yeast and human phosphoglycerate mutases which appear to be tetrameric, the maize isomer is monomeric.
   enzyme: phosphoglycerate mutase [Ricinus communis], gene not recorded; located in plastid; evidence: PMID 3004361. Note: Two enzymes with phosphoglycomutase activity were isolated from the endosperm of Ricinus communis (Castor oil plants) seeds harvested 30 to 40 days after anthesis; one plastidic, the other cytosolic. The plastidic protein (this protein) was purified to a specific activity of 83.8 μmol.min^-1.mgprotein-1. The purified enzyme could be kept at -20°C in 10 mM K-phosphate containing 20-25% glycerol for at least one month without any loss of activity. However, at pH values lower than 6.8, activity decreases rapidly, and at pH 5.5 the enzyme is completely inactivated after 8h at 4°C. By contrast, when the enzyme is kept at pH 11.0 for 24h at 4°C, only 15% of activity is lost. A 50% decrease in activity was determined after 50 min at 50°C and 8 min at 60°C (the enzyme was not protected from inactivation by 3-phospho-D-glycerate, 2-phospho-D-glycerate, 2,3-diphospho-D-glycerate or phosphate). A variety of metabolic effectors (listed in ) were tested to determine their influence on the enzyme activity. None of them had any effect on the enzyme. Moreover, no divalent cations were required for activity.
   enzyme: phosphoglycerate mutase [Ricinus communis], gene not recorded; evidence: PMID 3004361. Note: Two enzymes with phosphoglycomutase activity were isolated from the endosperm of Ricinus communis (Castor oil plants) seeds harvested 30 to 40 days after anthesis; one plastidic, the other cytosolic. The cytosolic protein (this protein) was partially purified to a specific activity of 622.5 μmol.min^-1.mgprotein-1. The purified enzyme could be kept at -20°C in 10 mM K-phosphate containing 20-25% glycerol for at least one month without any loss of activity. However, at pH values lower than 6.8, activity decreases rapidly, and at pH 5.5 the enzyme is completely inactivated after 8h at 4°C. By contrast, when the enzyme is kept at pH 11.0 for 24h at 4°C, only 15% of activity is lost. A 50% decrease in activity was determined after 125 min at 50°C and 25 min at 60°C (the enzyme was not protected from inactivation by 3-phospho-D-glycerate, 2-phospho-D-glycerate, 2,3-diphospho-D-glycerate or phosphate). A variety of metabolic effectors (listed in ) were tested to determine their influence on the enzyme activity. None of them had any effect on the enzyme. Moreover, no divalent cations were required for activity.
9. 3-phospho-D-glycerate + ATP <=> 3-phospho-D-glyceroyl phosphate + ADP (EC 2.7.2.3)
   enzyme: 3-phosphoglycerate kinase [Spinacia oleracea], gene not recorded; inhibited by ATP. Note: A protein with 3-phoshoglycerate kinase activity was purified from a crude extract of spinach (Spinacea oleracea L.). In fact two isoforms of the protein were identified through this procedure: one is chloroplastic (this protein), the other cytosolic (see cytosolic 3-phosphoglycerate kinase). The chloroplastic protein was also purified from isolated chloroplasts, allowing the exact determination of the identity of each crude extract-purified isoform. The chloroplastic protein has a molecular weight of 39 kDa by size exclusion chromatography (41 kDa on SDS-PAGE). The protein is monomeric. Its pH optimum is at 7.5 with a strong drop of activity at higher and lower pH values.
   enzyme: 3-phosphoglycerate kinase [Spinacia oleracea], gene not recorded; inhibited by ATP. Note: A protein with 3-phoshoglycerate kinase activity was purified from a crude extract of spinach (Spinacea oleracea L.). In fact two isoforms of the protein were identified through this procedure: one is cytosolic (this protein), the other chloroplastic (see plastidic 3-phosphoglycerate kinase). The chloroplastic protein was also purified from isolated chloroplasts, allowing the exact determination of the identity of each crude extract-purified isoform. The cytosolic protein has a molecular weight of 39 kDa by size exclusion chromatography (40.7 kDa on SDS-PAGE). The protein is monomeric. Its pH optimum is at 7.5 with a strong drop of activity at higher and lower pH values.
10. H+ + 3-phospho-D-glyceroyl phosphate + NADH <=> D-glyceraldehyde 3-phosphate + phosphate + NAD+ (EC 1.2.1.12)
   enzyme: NAD-dependent glyceraldehyde-3-phosphate dehydrogenase [Glycine max], gene not recorded; inhibited by NADH (competitive), 2,3-diphospho-D-glycerate (competitive); evidence: PMID 8031116. Note: Glyceraldehyde-3-phosphate dehydrogenase (GAPDH), isolated from the cytosolic fraction of Glycine max root nodules catalyzes the conversion of glyceraldehyde-3-phosphate to 1,3-diphosphate-glycerate. Like other cytosolic GAPDH it is NAD-dependent (plastidic GAPDH are NADP-dependent). GAPDH is very labile at 25°C with the half-life of activity of less than 1 min at pH 8.5 and approximately 20 min at pH 7.4. The half-life of the enzyme was substantially increased at both pH in the presence of NAD+ and Pi. The Km at the optimum pH of 8.8 was assessed at 240 μM; at physiological pH of 7.4 the Km was 74 μM.
   enzyme: glyceraldehyde-3-phosphate dehydrogenase [Arabidopsis thaliana], encoded by GapCp-1 (AT1G79530), GapCp-2 (AT1G16300); located in plastid; evidence: PMID 19675149. Note: Glycolytic glyceraldehyde-3-phosphate dehydrogenase (GAPDH) catalyzes the conversion of glyceraldehyde-3-phosphate to 1,3-bisphosphoglycerate with concomitant reduction of NAD+ to NADH. Among the seven GAPDH genes in the Arabidopsis genome, two are plastidic, GAPCp1 (At1g79530) and GAPCp2 (At1g16300). In GAPCp1 and GAPCp2 double mutants, the NAD+-dependent GAPDH activity was reduced for about 25% in plastid-enriched fractions, when compared to controls. The double mutant plants had arrested root development, a phenotype could be reversed by serine supplementation in the growth medium. It suggests that the in vivo function of the plastidic GAPDH genes is to supply the 3-phosphoglycerate substrate to the phosphorylated pathway of serine biosynthesis in the plastid.
   enzyme: NAD-dependent glyceraldehyde-3-phosphate dehydrogenase [Pinus sylvestris], encoded by GapCp1; evidence: PMID 7811973. Note: Recombinant glyceraldehyde-3-phosphate dehydrogenase (GAPDH), encoded by the Pinus sylvestris GapCp gene, catalyzes the conversion of glyceraldehyde-3-phosphate (GA3P) to 1,3-diphosphate-glycerate when expressed in E. coli. Unlike most plastidic GAPDHs it is NAD-dependent (plastidic GAPDH are usually thought to be NADP-dependent). No activity was detected in the presence of either NADP+ or NADPH.
   enzyme: glyceraldehyde-3-phosphate dehydrogenase [Arabidopsis thaliana], encoded by AT3G26650; located in chloroplast; evidence: PMID 16258009. Note: The Arabidopsis thaliana gene GalA-1 encoding a glyceraldehyde 3-phosphate dehydrogenase (GAPDH) GapA was expressed in E. coli, purified as monomers. In vitro reconstitution on the GAPDH complex showed that GalA forms a tetramer of apparent mass of 120 kDa in the presence of NAD or NADP. However, activity is higher in the presence of NADP. The protein is redoc insensitive when treated with thioredoxins but was found to be inactivated by oxidized dithiothreitol and other oxidants, including hydrogen peroxide. This inactivation could not be reverted with reductants and depends on the irreversible oxidation of Cys-149. To date it is not known whether GapA-1 and GapA-2 form homo- or hetero-tetramers in vivo.
   enzyme: glyceraldehyde 3-phosphate dehydrogenase [Solanum tuberosum], encoded by GAPC; evidence: PMID 16798850. Note: Transgenic potato plants (Solanum tuberosum cv. Solara) expressing an antisense of the GAPDH-encoding gene GAPC were shown to have a strong reduction in phosphorylating glyceraldehyde 3-phosphate dehydrogenase activity with little impact on leaf and tuber metabolism with the exception of metabolites intimately associated with the reaction..
11. glycerone phosphate + D-glyceraldehyde 3-phosphate <=> β-D-fructofuranose 1,6-bisphosphate (EC 4.1.2.13)
   enzyme: fructose-1,6-bisphosphate aldolase [Zea mays], gene not recorded (protein chloroplastic fructose-bisphosphate aldolase); evidence: PMID 16664617. Note: A chloroplastic enzyme with fructose-1,6-bisphosphate aldolase activity was isolated from the leaves of well developed corn (Zea mays L. Inrafrueh) plants. This enzyme was separated from its cytosolic homolog isolated simultaneously (see cytosolic fructose-bisphosphate aldolase). In addition to fructose-1,6-bisphosphate, the enzyme was shown to catalyze the aldol cleavage of fructose-1-phosphate. The chrloroplastic enzyme represented 95.5% of the total leaf aldolase activity. Additionally, this chloroplast aldolase was shown to have a Km (F1,6P) value 5 times higher than that of the cytosol aldolase. However, the Km (F1P) values for either enzymes are relatively similar.
   enzyme: fructose-1,6-bisphosphate aldolase [Pisum sativum], gene not recorded (protein cytosolic fructose-bisphosphate aldolase); evidence: PMID 16664617. Note: A cytosolic enzyme with fructose-1,6-bisphosphate aldolase activity was isolated from the shoots of well developed pea (Pisum sativum) plants. This enzyme was separated from its plastidic homolog isolated simultaneously (see chloroplastic fructose-bisphosphate aldolase). In addition to β-D-fructofuranose 1,6-bisphosphate, the enzyme was shown to catalyze the aldol cleavage of β-D-fructofuranose 1-phosphate. The cytosolic enzyme represented 9% of the total leaf aldolase activity. Additionally, this cytosol aldolase was shown to have a Km (F1,6P) value 5 times smaller than that of the chloroplast aldolase. However, the Km (F1P) values for either enzymes are relatively similar.
   enzyme: fructose-1,6-biphosphate aldolase [Pisum sativum], gene not recorded. Note: Fructose-1,6-biphosphate aldolase isolated from Pisum sativum is a homotetrameric class I aldolase (activity independent upon divalent cations) which was shown to catalyze the reversible cleavage of fructose-1,6-biphosphate into glyceraldehyde-3-phosphate and dihydroxyacetone. Like many other aldolases this enzyme could convert both fructose-1,6-biphosphate and fructose-1-phosphate.
   enzyme: fructose-1,6-bisphosphate aldolase [Pisum sativum], gene not recorded (protein chloroplastic fructose-bisphosphate aldolase); evidence: PMID 16664617. Note: A chloroplastic enzyme with fructose-1,6-bisphosphate aldolase activity was isolated from the shoots of well developed pea (Pisum sativum) plants. This enzyme was separated from its cytosolic homolog isolated simultaneously (see cytosolic fructose-bisphosphate aldolase). In addition to β-D-fructofuranose 1,6-bisphosphate, the enzyme was shown to catalyze the aldol cleavage of β-D-fructofuranose 1-phosphate. The chrloroplastic enzyme represented 91% of the total leaf aldolase activity. Additionally, this chloroplast aldolase was shown to have a Km (F1,6P) value 5 times higher than that of the cytosol aldolase. However, the Km (F1P) values for either enzymes are relatively similar.
   enzyme: fructose-1,6-bisphosphate aldolase [Vigna radiata], gene not recorded; inhibited by ATP, D-ribose 5-phosphate (competitive), ADP (competitive), AMP (competitive); evidence: PMID 15896364. Note: A cytosolic class I (non-metal requiring) fructose-1,6-bisphosphate aldolase was isolated from 30 h-germinated Mung beans (Vigna radiata). The enzyme was purified 1078-fold to a final specific activity of 15.1 U.mg-1. The native enzyme appears to be a homotetramer of 160 kDa (assessed by gel filtration). In addition to β-D-fructofuranose 1,6-bisphosphate, it was shown that the enzyme could also catalyze the aldol cleavage of D-sedoheptulose 1,7-bisphosphate. The enzyme was, however, unable to catalyze the conversion of β-D-fructofuranose 1-phosphate and β-D-fructofuranose 6-phosphate.
   enzyme: fructose-1,6-bisphosphate aldolase [Spinacia oleracea], gene not recorded (protein cytosolic fructose-bisphosphate aldolase); evidence: PMID 16664617. Note: A cytosolic enzyme with fructose-1,6-bisphosphate aldolase activity was isolated from the leaves of well developed spinach (Spinacia oleracea L. Monopa) plants. This enzyme was separated from its plastidic homolog isolated simultaneously (see chloroplastic fructose-bisphosphate aldolase). In addition to β-D-fructofuranose 1,6-bisphosphate, the enzyme was shown to catalyze the aldol cleavage of β-D-fructofuranose 1-phosphate. The cytosolic enzyme represented 8% of the total leaf aldolase activity. Additionally, this cytosol aldolase was shown to have a Km (F1,6P) value 5 times smaller than that of the chloroplast aldolase. However, the Km (F1P) values for either enzymes are relatively similar.
   enzyme: fructose-1,6-bisphosphate aldolase [Spinacia oleracea], gene not recorded (protein chloroplastic fructose-bisphosphate aldolase); evidence: PMID 16664617. Note: A chloroplastic enzyme with fructose-1,6-bisphosphate aldolase activity was isolated from the leaves of well developed spinach (Spinacia oleracea L. Monopa) plants. This enzyme was separated from its cytosolic homolog isolated simultaneously (see cytosolic fructose-bisphosphate aldolase). In addition to β-D-fructofuranose 1,6-bisphosphate, the enzyme was shown to catalyze the aldol cleavage of β-D-fructofuranose 1-phosphate. The chrloroplastic enzyme represented 92% of the total leaf aldolase activity. Additionally, this chloroplast aldolase was shown to have a Km (F1,6P) value 5 times higher than that of the cytosol aldolase. However, the Km (F1P) values for either enzymes are relatively similar.
   enzyme: fructose-1,6-biphosphate aldolase [Ricinus communis], gene not recorded; activated by D-ribose 5-phosphate; inhibited by D-gluconate 6-phosphate, dehydroascorbate, phosphoenolpyruvate; evidence: PMID 9675026. Note: Fructose-1,6-biphosphate aldolase isolated from the endosperm of Ricinus communis seeds is a homotetrameric class I aldolase (activity independent upon divalent cations) which was shown to catalyze the reversible cleavage of fructose-1,6-biphosphate into glyceraldehyde-3-phosphate and dihydroxyacetone. The purified protein was shown to be relatively heat stable losing 0 and 22% of its original activity when incubated for 5 min at 50 and 60?C, respectively.
   enzyme: fructose-1,6-bisphosphate aldolase [Triticum aestivum], gene not recorded (protein chloroplastic fructose-bisphosphate aldolase); evidence: PMID 16664617. Note: A chloroplastic enzyme with fructose-1,6-bisphosphate aldolase activity was isolated from the leaves of well developed wheat (Triticum aestivum L. Kolibri) plants. This enzyme was separated from its cytosolic homolog isolated simultaneously (see cytosolic fructose-bisphosphate aldolase). In addition to β-D-fructofuranose 1,6-bisphosphate, the enzyme was shown to catalyze the aldol cleavage of β-D-fructofuranose 1-phosphate. The chrloroplastic enzyme represented 86% of the total leaf aldolase activity. Additionally, this chloroplast aldolase was shown to have a Km (F1,6P) value 5 times higher than that of the cytosol aldolase. However, the Km (F1P) values for either enzymes are relatively similar.
   enzyme: fructose-1,6-phosphate aldolase [Zea mays], gene not recorded; evidence: PMID 2751305. Note: Fructose-1,6-biphosphate aldolase isolated from Zea mays subjected to anaerobiosis is a homotetrameric class I aldolase (activity independent upon divalent cations) which was shown to catalyze the reversible cleavage of fructose-1,6-biphosphate into glyceraldehyde-3-phosphate and dihydroxyacetone. Interestingly, this aldolase shows a high activity towards fructose-1,6-biphosphate and fructose-1-phosphate, suggesting that, at least under anaerobic conditions, fructose-1-phosphate may play an important role in glycolysis in C4 plants.
   enzyme: fructose-1,6-bisphosphate aldolase [Zea mays], gene not recorded (protein cytosolic fructose-bisphosphate aldolase); evidence: PMID 16664617. Note: A cytosolic enzyme with fructose-1,6-bisphosphate aldolase activity was isolated from the leaves of well developed corn (Zea mays L. Inrafrueh) plants. This enzyme was separated from its plastidic homolog isolated simultaneously (see chloroplastic fructose-bisphosphate aldolase). In addition to fructose-1,6-bisphosphate, the enzyme was shown to catalyze the aldol cleavage of fructose-1-phosphate. The cytosolic enzyme represented 4.5% of the total leaf aldolase activity. Additionally, this cytosol aldolase was shown to have a Km (F1,6P) value 5 times smaller than that of the chloroplast aldolase. However, the Km (F1P) values for either enzymes are relatively similar.
   enzyme: fructose-1,6-bisphosphate aldolase [Triticum aestivum], gene not recorded (protein cytosolic fructose-bisphosphate aldolase); evidence: PMID 16664617. Note: A cytosolic enzyme with fructose-1,6-bisphosphate aldolase activity was isolated from the leaves of well developed wheat (Triticum aestivum L. Kolibri) plants. This enzyme was separated from its plastidic homolog isolated simultaneously (see chloroplastic fructose-bisphosphate aldolase). In addition to β-D-fructofuranose 1,6-bisphosphate, the enzyme was shown to catalyze the aldol cleavage of β-D-fructofuranose 1-phosphate. The cytosolic enzyme represented 14% of the total leaf aldolase activity. Additionally, this cytosol aldolase was shown to have a Km (F1,6P) value 5 times smaller than that of the chloroplast aldolase. However, the Km (F1P) values for either enzymes are relatively similar.
   follows step 1
12. β-D-fructofuranose 1,6-bisphosphate + H2O => β-D-fructofuranose 6-phosphate + phosphate (EC 3.1.3.11)
   enzyme: fructose-1,6-bisphosphatase [Arabidopsis thaliana], encoded by FINS1 (AT1G43670); evidence: PMID 21253566, 10998187, 18811733, 1849642. Note: FINS1 is a fructose-1,6-bisphosphatase based on enzymatic assays performed on Arabidopsis thaliana col protoplasts overexpressing FINS1. Mutation of two conserved serine residues (S126A, S127A) abolishes the enzyme's catalytic activity. Unlike its chloroplastic counterpart cpFBP, FINS1 likely plays a role in sucrose cytosolic metabolism in the light. Therefore, it is not surprising that fins1 mutants have reduced levels of sucrose and have elevated levels of starch during the day. This enzyme, in addition to catalyzing the formation of D-fructose-6-phosphate, appears to play a role in fructose-mediated signaling that is independent of its enzymatic activity. In addition, atcfbp-1 mutants have reduced photosynthetic rates. Although FINS1 is expected to be cytosolic, a GFP-tagged version localizes to the cytoplasm and the nucleus. It is unclear whether its signaling function depends on its nuclear localization. FBPase enzymes typically exist as homotetrameric complexes, but this has not yet been experiementally verified for FINS1. In addition, these enzymes are typically subject to allosteric inhibition by β-D-fructose 2,6-bisphosphate and AMP.
   enzyme: fructose 1,6-bisphosphatase [Arabidopsis thaliana], encoded by HCEF1 (AT3G54050); evidence: PMID 18811733, 1849642, 10581254. Note: Note: The information concerning this enzyme described below was determined using HCEF1 from Arabidopsis thaliana. However, there is no strong evidence that sequence of the HCEF1 protein from Arabidopsis thaliana is notably different from the protein sequence for Arabidopsis thaliana, therefore it seems likely the the proteins will behave in the same manner. HCEF1 is a chloroplastic fructose 1,6-bisphosphatase (FBPase)[PMID 15028209, 16207701, 15448173]. This enzyme likely plays a role in the Calvin-Benson-Bassham cycle in the stroma of the chloroplast [PMID 16207701, 15448173]. Although it is not predicted to have a direct role in cytosolic sucrose formation (which involves the cytosolic FBP), plants with reduced levels of HCEF1 have increased levels of sucrose. They also have net higher photosynthetic rates and higher cyclic electron flow [PMID 20081115, 15448173], in contrast to plants with reduced cytosolic FBP that exhibit a reduction in photosynthesis. FBPase enzymes typically exist as homotetrameric complexes, but this has not yet been experiementally verified for HCEF1. In addition, these enzymes are typically subject to allosteric inhibition by β-D-fructose 2,6-bisphosphate and AMP. Although the cytosolic and chloroplastic versions of this protein are structurally quite similar, the chloroplastic isoforms typically have an extra loop of 20–30 amino acids that contains three cysteines that are required for the disulfide bridge that allows for light-mediated redox-based regulation of this enzyme.
13. β-D-fructofuranose 6-phosphate <=> α-D-glucose 6-phosphate (EC 5.3.1.9)
   enzyme: glucose-6-phosphate isomerase [Spinacia oleracea], encoded by GPIS; evidence: PMID 9651529. Note: Higher plants have two isoforms of glucose-6-phosphate isomerase, a cytosolic enzyme and a chloroplast enzyme. Both have been purified from spinach. The protein sequences were used to clone the corresponding cDNAs.
   enzyme: phosphoglucose isomerase [Arabidopsis thaliana], encoded by PGI1 (AT4G24620); evidence: PMID 10806248. Note: An Arabidopsis mutant (pgi1-1) with a missense mutation of the PGI1 gene has a reduced plastidic phosphoglucose isomerase (PGI) activity representing only 6.5% of that of the wild-type. The mutant is deficient in starch synthesis.
   enzyme: phosphoglucose isomerase [Musa acuminata], gene not recorded; evidence: PMID 11758906. Note: A protein with phosphoglucose isomerase activity was partially purified from the pulp of peeled banana Musa acuminata fruits. In fact, the purification procedure revealed two pools with the same activity. Those pools were named Pool Sephacryl 1 (PGI1) and Pool Sephacryl 2 (PGI2), and represent protein fraction of higher and lower ionic strength, respectively. PGI1 has an pI value of 5.15. The activities of both pools are relatively similar (in the 700-900 μmol glucose 6-phosphate.h^-1 range) but differ in terms of heat-resistance, with PGI1 being most heat-resistant (70% of original activity remains after 10 min at 56°C).
   enzyme: phosphoglucose isomerase [Musa acuminata], gene not recorded; evidence: PMID 11758906. Note: A protein with phosphoglucose isomerase activity was partially purified from the pulp of peeled banana Musa acuminata fruits. In fact, the purification procedure revealed two pools with the same activity. Those pools were named Pool Sephacryl 1 (PGI1) and Pool Sephacryl 2 (PGI2), and represent protein fraction of higher and lower ionic strength, respectively. PGI2 has an pI value of 6.41. The activities of both pools are relatively similar (in the 700-900 μmol glucose 6-phosphate.h^-1 range) but differ in terms of heat-resistance, with PGI2 being least heat-resistant (30% of original activity remains after 10 min at 56°C).
   enzyme: phosphohexose isomerase [Triticum aestivum], gene not recorded; inhibited by Hg2+, D-gluconate 6-phosphate (competitive), Ni2+, Zn2+, D-ribose 5-phosphate (competitive), D-ribulose 5-phosphate (competitive), Sr2+, Cd2+; evidence: PMID 2341161. Note: An amyloplastic protein with phosphohexose isomerase activity was partially purified from the immature endosperm of wheat (Triticum aestivum) grains collected 26 days after anthesis. The enzyme was purified 133-fold, and its kinetic characteristics were determined. Although the enzyme showed a pH optimum around 8.6, it retained a relatively high activity upto pH 10.0. The enzyme displayed typical hyperbolical kinetics with both β-D-glucose 6-phosphate and β-D-fructofuranose 6-phosphate. pH affected the Km (F6P): whereas the Km (F6P) remained the same at pH 7.0 and 8.6, its value was much higher (390 μM) at pH 9.5. The purified enzyme was stable at 4 C for more than a month and did not lost any activity when incubated at 40 C for 15 min, but lost 50% activity at 55 C. The F6P/G6P ratio was determined as approximately 3:1, suggesting that this enzyme is involved in starch biosynthesis. A number of inhibitors were tested, out of which only D-gluconate 6-phosphate (Ki 180 μM), D-ribose 5-phosphate (Ki 140 μM) and D-ribulose 5-phosphate (Ki 130 μM) were physiologically significant. A number of pentose phosphate pathway intermediates did show inhibitory activity towards the enzyme, which was however not deemed physiologically significant.

Genes (33): AT3G55440, AT2G21170, pNAD-MDH, mMDH1, cMDH, cyMDH, PMDH1, mMDH2, PMDH2, PCK1, PEPCK, Zm00001d028471, AT2G13560, AT4G00570, me1, NADP-ME2, NADP-ME4, me2, NADP-ME1, NADP-ME3, AT2G36530, ENO1, AT1G74030, PGAM-i, GapCp-1, GapCp1, GapCp-2, AT3G26650, GAPC, FINS1, HCEF1, GPIS, PGI1

This is the pathway gluconeogenesis I (part 2 of 2)
